gamma-L-Glutamyl-ACP (cpd17990) in ModelSEED biochemistry

formula C5H8NO3RS, charge 0; SMILES *SC(=O)CC[C@H]([NH3+])C(=O)[O-]

Synonyms: gamma-L-Glutamyl-[acp]; gamma-L-Glutamyl-[acyl carrier protein]

KEGG C18006

Formed in:
- ATP + L-Glutamate + ACP <=> ADP + Phosphate + gamma-L-Glutamyl-ACP (rxn15859, EC 6.2.1.-, 6.2.1.39)
Consumed in:
- gamma-L-Glutamyl-ACP <=> CO2 + GABA-ACP (rxn15861, EC 4.1.1.-, 4.1.1.95)